Trans-cinnamate biosynthesis in Rhodotorula toruloides (Yeast) (Rhodosporidium toruloides)

Class: Phenylpropanoid metabolism

Sub-pathway: trans-cinnamate from L-phenylalanine
Step 1 of 1: Phenylalanine/tyrosine ammonia-lyase, gene PAL, UniProt P11544, EC 4.3.1.25
  L-phenylalanine = (E)-cinnamate + NH4(+) [RHEA:21384] PMID:5102931
  L-tyrosine = (E)-4-coumarate + NH4(+) [RHEA:24906] PMID:5102931
  Location: Cytoplasm
  Evidence for the pathway: curator inference
